A compound

Properties:
  Formula: C7H6O3
  Exact mass: 138.0317
  Mol weight: 138.12

Reactions:
  4-Coumarate <=> this compound (R08435)
  Tyramine + this compound <=> Norcraugsodine + H2O (R08436)

Pathways:
  Isoquinoline alkaloid biosynthesis (map00950)
  Biosynthesis of alkaloids derived from shikimate pathway (map01063)

This compound is 3,4-Dihydroxybenzaldehyde.
KEGG compound C16700
Also called: Protocatechualdehyde

Cross-references:
  CAS: 139-85-5
  PubChem: 96023224
  ChEBI: 50205
  KNApSAcK: C00018099
  PDB-CCD: H6N[PDBj]
  J-GLOBAL: J5.647B
